palmatine
Homo sapiens, Comparative Toxicogenomics Database, MeSH C005413

Palmatine binds to protein:
- CCND1, CDC42, CDK2, ERBB2, MDM2, MMP9, MTOR, STAT3 (PMID 35997646)

Palmatine results in decreased expression of protein:
- CCL2, CCL3, CCL4, CCL5, CXCL8, VEGFA (PMID 20116850)

Palmatine results in increased expression of mRNA:
- AHR, CYP1A1 (PMID 24583342)

Palmatine binds to promoter:
- BIRC5 (PMID 17968851)

Palmatine results in increased expression of protein modified form:
- H2AX (PMID 23747414)

Palmatine results in decreased expression of protein modified form:
- IL6R (PMID 20116850)

Palmatine results in decreased activity of protein:
- TOP1 (PMID 23747414)

Interactions in context:
- palmatine inhibits the reaction [Epinephrine results in increased activity of ADRB1 protein] (PMID 30155694)
- palmatine inhibits the reaction [Epinephrine results in increased activity of ADRB2 protein] (PMID 30155694)

Effects on cell and tissue processes:
- palmatine affects cellular response to DNA damage stimulus, in Hep G2 Cells (PMID 23747414)
- palmatine affects DNA conformation change, in Hep G2 Cells (PMID 23747414)
- palmatine inhibits the reaction [TOP1 protein affects DNA conformation change], in Hep G2 Cells (PMID 23747414)
